Polypeptide chain elongation in Shewanella woodyi (strain ATCC 51908 / MS32)

Class: Protein biosynthesis

Member: Elongation factor P, gene efp (Swoo_2268), UniProt B1KEH1
  Location: Cytoplasm
  Function: Involved in peptide bond synthesis. Stimulates efficient translation and peptide-bond synthesis on native or reconstituted 70S ribosomes in vitro. Probably functions indirectly by altering the affinity of the ribosome for aminoacyl-tRNA, thus increasing their reactivity as acceptors for peptidyl transferase.
  Evidence for the pathway: by sequence model
